Pathway: selenocysteinyl-tRNA(Sec) biosynthesis
Organism: Citrobacter koseri (strain ATCC BAA-895 / CDC 4225-83 / SGSC4696)

Class: Aminoacyl-tRNA biosynthesis

Sub-pathway: L-seryl-tRNA(Sec) from L-serine and tRNA(Sec)
Step 1 of 1: Serine--tRNA ligase, gene serS (CKO_02178), UniProt A8AII9, EC 6.1.1.11
  tRNA(Ser) + L-serine + ATP = L-seryl-tRNA(Ser) + AMP + diphosphate + H(+) [RHEA:12292]
  tRNA(Sec) + L-serine + ATP = L-seryl-tRNA(Sec) + AMP + diphosphate + H(+) [RHEA:42580]
  Location: Cytoplasm
  Evidence for the pathway: by sequence model
